Organism: Borreliella burgdorferi (strain ZS7) (Borrelia burgdorferi)

Sub-pathway: deamido-NAD(+) from nicotinate D-ribonucleotide
Step 1 of 1: Probable nicotinate-nucleotide adenylyltransferase, gene nadD (BbuZS7_0811), UniProt B7J0M8, EC 2.7.7.18
  nicotinate beta-D-ribonucleotide + ATP + H(+) = deamido-NAD(+) + diphosphate [RHEA:22860]
  Function: Catalyzes the reversible adenylation of nicotinate mononucleotide (NaMN) to nicotinic acid adenine dinucleotide (NaAD).
  Evidence for the pathway: by sequence model

Pathway: NAD(+) biosynthesis (cofactor biosynthesis) in Borreliella burgdorferi (strain ZS7) (Borrelia burgdorferi).
